MNXR181384: alcohol dehydrogenase [NAD(P)+]

Reaction: NADH (MNXM10) + H(+) (MNXM1) + 2-methylpropanal (MNXM5189) = butan-2-ol (MNXM731152) + NAD(+) (MNXM8)
Mass and charge balanced.
EC numbers: 1.1.1.71 (alcohol dehydrogenase [NAD(P)(+)])

The same reaction in each source database:
- ModelSEED rxn36049 (alcohol dehydrogenase [NAD(P)+]; ALCOHOL-DEHYDROGENASE-NADP+-RXN.c.metaexp.CPD-326_CPD-7000_NAD_NADH; alcohol dehydrogenase [NAD(P)]; alcohol:NAD(P)+ oxidoreductase; aldehyde reductase (NADPH/NADH); retinal reductase): NAD + 1-methyl-1-propanol = NADH + H+ + isobutanal
